A drug

Efficacy:
  Bleeding suppressant, Replenisher (coagulation factor)

Targets:
  F8* [HSA_VAR:2157v1]

Pathways of the targets:
  Complement and coagulation cascades (hsa04610)

Networks:
  Coagulation cascade (nt06514)

Class:
  Blood modifier agent
  DG02016  Hemostatics
  DG02014  Blood coagulation accelerant
  DG02013  Blood coagulation factor

The drug described above: Lonoctocog alfa (INN)
KEGG drug D10818
Also called: Lonoctocog alfa (genetical recombination) (JAN); Afstyla (TN)

Classification:
  Anatomical Therapeutic Chemical (ATC) classification > B BLOOD AND BLOOD FORMING ORGANS > B02 ANTIHEMORRHAGICS > B02B VITAMIN K AND OTHER HEMOSTATICS > B02BD Blood coagulation factors > B02BD02 Coagulation factor VIII
  Therapeutic category of drugs in Japan > 6  Agents against pathologic organisms and parasites > 63  Biological preparations > 634  Human blood preparations > 6349  Others
  Drug groups > Blood modifier agent > DG02016  Hemostatics > DG02014  Blood coagulation accelerant > DG02013  Blood coagulation factor > DG00170  Blood coagulation factor VIII
  Target-based classification of drugs > Peptidases and inhibitors > Other related factors > Complement and coagulation > F8* [HSA_VAR:2157v1]
  New drug approvals in Europe [br08329.html] > European public assessment reports (EPAR) authorised medicine
  New drug approvals in Japan [br08318.html] > Drugs with new active ingredients

Comment:
  Recombinant DNA derived B domain deleted single-chain human blood coagulation factor VIII
  Therapeutic category: 6349
  ATC code: B02BD02
  Chemical structure group: DG00170
  Product (DG00170): D08798<JP> D05409<JP> D10227<JP> D10539<JP> D10758<JP> D10759<JP> D10760<JP> D10771<JP> D10818<JP> D10831<JP> D10842<JP> D12441<JP>

Cross-references:
  CAS: 1388129-63-2
  PubChem: 319902618
